Equation: (2R)-2-hydroxy-3-(4-hydroxyphenyl)propanoate + NADP(+) = 3-(4-hydroxyphenyl)pyruvate + NADPH + H(+)
Left side:
- (2R)-2-hydroxy-3-(4-hydroxyphenyl)propanoate [(R)-3-(4-hydroxyphenyl)lactate]: CHEBI:10980; formula C9H9O4, charge -1; SMILES O=C([O-])[C@H](O)Cc1ccc(O)cc1
- NADP(+) [NADP(3−)]: CHEBI:58349; formula C21H25N7O17P3, charge -3; SMILES NC(=O)c1ccc[n+]([C@@H]2O[C@H](COP(=O)([O-])OP(=O)([O-])OC[C@H]3O[C@@H](n4cnc5c(N)ncnc54)[C@H](OP(=O)([O-])[O-])[C@@H]3O)[C@@H](O)[C@H]2O)c1
Right side:
- 3-(4-hydroxyphenyl)pyruvate: CHEBI:36242; formula C9H7O4, charge -1; SMILES O=C([O-])C(=O)Cc1ccc(O)cc1
- NADPH [NADPH(4−)]: CHEBI:57783; formula C21H26N7O17P3, charge -4; SMILES NC(=O)C1=CN([C@@H]2O[C@H](COP(=O)([O-])OP(=O)([O-])OC[C@H]3O[C@@H](n4cnc5c(N)ncnc54)[C@H](OP(=O)([O-])[O-])[C@@H]3O)[C@@H](O)[C@H]2O)C=CC1
- H(+) [hydron]: CHEBI:15378; formula H, charge 1; SMILES [H+]
Reaction SMILES (left to right): O=C([O-])[C@H](O)CC1=CC=C(O)C=C1.NC(=O)C1=CC=C[N+]([C@@H]2O[C@H](COP(=O)([O-])OP(=O)([O-])OC[C@H]3O[C@@H](N4C=NC5=C4N=CN=C5N)[C@H](OP(=O)([O-])[O-])[C@@H]3O)[C@@H](O)[C@H]2O)=C1>>O=C([O-])C(=O)CC1=CC=C(O)C=C1.NC(=O)C1=CN([C@@H]2O[C@H](COP(=O)([O-])OP(=O)([O-])OC[C@H]3O[C@@H](N4C=NC5=C4N=CN=C5N)[C@H](OP(=O)([O-])[O-])[C@@H]3O)[C@@H](O)[C@H]2O)C=CC1.[H+]
Status: approved, chemically balanced.
Specific form of: a (2R)-2-hydroxycarboxylate + NADP(+) = a 2-oxocarboxylate + NADPH + H(+) (RHEA:35735)

Enzymes curated in Swiss-Prot (3 proteins, 3 organisms):
- Coleus scutellarioides (Coleus) (Plectranthus scutellarioides): HPPR (Q65CJ7; experimental; PMID:15284489)
- Escherichia coli (strain K12): hcxB (P30178; experimental; PMID:27941785)
- Escherichia coli O157:H7: hcxB (P58409; by similarity)

Literature: PMID:15284489, PMID:29329649, PMID:25918800

Enzyme classification: EC 1.1.1.237, hydroxyphenylpyruvate reductase
Gene Ontology function: GO:0047995 (2R)-hydroxyphenylpyruvate reductase [NAD(P)H] activity
Cross-references: MetaCyc 1.1.1.222-RXN; KEGG R03339
Comment: Published in: Bode, R., Lippoldt, A. and Birnbaum, D. Purification and properties of D-aromatic lactate dehydrogenase an enzyme involved in the catabolism of the aromatic amino acids of Candida maltosa. Biochem. Physiol. Pflanzen 181 (1986) 189–198.
Rhea entry RHEA:10776.
